A biochemical reaction

[Equation]
D-Galactosamine 6-phosphate <=> alpha-D-Galactosamine 1-phosphate

[Compounds]
* D-Galactosamine 6-phosphate (C06377, C6H14NO8P)
* alpha-D-Galactosamine 1-phosphate (C22029, C6H14NO8P)

[Substrate-product pairs]
* D-Galactosamine 6-phosphate / alpha-D-Galactosamine 1-phosphate (RC00408)

[Pathways]
* Amino sugar and nucleotide sugar metabolism (map00520)
* Metabolic pathways (map01100)
* Biosynthesis of nucleotide sugars (map01250)

Name of this reaction: alpha-D-galactosamine 1,6-phosphomutase
KEGG reaction R12221

[Enzymes]
* phosphogalactosamine mutase (EC 5.4.2.13)

[Orthologs]
* phosphogalactosamine/phosphoglucosamine mutase (K28126)
